QRI1 (SGD:S000002261)
Organism: Saccharomyces cerevisiae S288C
Type: Gene Ontology causal activity model

Annotated activities:
- QRI1 has UDP-N-acetylglucosamine diphosphorylase activity [PMID 9603950]
- QRI1 acts in UDP-N-acetylglucosamine biosynthetic process [PMID 9603950]
Other statements:
- QRI1 (located in cytoplasm) [PMID 14562095]
- QRI1 (located in nucleus) [PMID 14562095]